A mathematical model


Rules and equations
- Term20 = K3p * (1 + K3dp / Hp0)
- Term30 = 1 + Hp0 / K5dp
- CO2freepl1 = Wpl * (1 - Hct) * alphaCO2 * time
- Term40 = 1 + Hp0 / K6dp
- CO2freepl2 = CO2freepl1 * 2225.6
- K4tp = K4dp / (O20 / constMolar)^n0
- CO2freerbc1 = Wrbc * Hct * alphaCO2 * time
- Kratio10 = (Term10 * CO20 + Term30) / (Term20 * CO20 + Term40)
- Kratio11 = (Term1 * CO20 + Term3) / (Term2 * CO20 + Term4)
- CO2freerbc2 = CO2freerbc1 * 2225.6
- Kratio12 = (Term10 * alphaCO20 * time + Term30) / (Term20 * alphaCO20 * time + Term40)
- CO2bicarbpl1 = Wpl * (1 - Hct) * K1 * alphaCO2 * time / Hppl
- CO2bicarbpl2 = CO2bicarbpl1 * 2225.6
- CO2bicarbrbc1 = Wrbc * Hct * Rrbc * K1 * alphaCO2 * time / Hppl
- CO2bicarbrbc2 = CO2bicarbrbc1 * 2225.6
- CO2boundrbc1 = Hct * Hbrbc * SHbCO2 * 4
- CO2boundrbc2 = CO2boundrbc1 * 2225.6
- O2 = alphaO2 * pO2
- K4p = K4dp * (O2 / O20)^n0 * Term5
- KHbO2 = K4p * (Term2 * CO2 + Term4) / (Term1 * CO2 + Term3)
- KHbCO2 = (Term1 + Term2 * K4p * O2) / (Term3 + Term4 * K4p * O2)
- Kratio20 = Kratio10 / K4tp
- SHbO2 = KHbO2 * O2 / (1 + KHbO2 * O2)
- Kratio21 = Kratio11 / K4tp
- SHbCO2 = KHbCO2 * CO2 / (1 + KHbCO2 * CO2)
- Kratio22 = Kratio12 / K4tp
- CO2free = Wbl * alphaCO2 * time
- K2p = K2 / K2dp
- K3p = K3 / K3dp
- n0 = nhill - 1
- alphaO20 = fact * 1.37
- alphaCO20 = fact * 30.7
- O20 = alphaO20 * pO20
- CO20 = alphaCO20 * pCO20
- Hp0 = 10^(pH0 * (-1))
- pHpl0 = pH0 - log10(Rrbc)
- C500 = alphaO20 * P500
- Wbl = (1 - Hct) * Wpl + Hct * Wrbc
- alphaO2 = alphaO20
- alphaCO2 = alphaCO20
- pK1 = 6.091 - pHpldiff * 0.0434
- K1 = 10^(pK1 * (-1))
- CO2bicarb = ((1 - Hct) * Wpl + Hct * Wrbc * Rrbc) * K1 * alphaCO2 * time / Hppl
- pHpl = pH - log10(Rrbc)
- CO2bound = Hct * Hbrbc * SHbCO2 * 4
- Hppl = 10^(pHpl * (-1))
- CO2total = CO2free + CO2bicarb + CO2bound
- Hp = 10^(pH * (-1))
- CO2content = CO2total * 2225.6
- CO2 = alphaCO2 * time
- HbNH2 = Hbrbc / (Term1 * CO2 + Term3 + K4p * O2 * (Term2 * CO2 + Term4))
- HbNH3p = HbNH2 * Hp / K5dp
- O2HbNH2 = K4p * O2 * HbNH2
- O2HbNH3p = O2HbNH2 * Hp / K6dp
- HbNHCOOH = K2p * CO2 * HbNH2
- HbNHCOOm = K2dp * HbNHCOOH / Hp
- pCO2diff = time - pCO20
- O2HbNHCOOH = K3p * CO2 * O2HbNH2
- pHdiff = pH - pH0
- O2HbNHCOOm = K3dp * O2HbNHCOOH / Hp
- pHpldiff = pHpl - pHpl0
- SHbO2kin = (O2HbNH2 + O2HbNH3p + O2HbNHCOOH + O2HbNHCOOm) / Hbrbc
- Term1 = K2p * (1 + K2dp / Hp)
- SHbCO2kin = (HbNHCOOH + HbNHCOOm + O2HbNHCOOH + O2HbNHCOOm) / Hbrbc
- Term2 = K3p * (1 + K3dp / Hp)
- O2freepl1 = Wpl * (1 - Hct) * alphaO2 * pO2
- Term3 = 1 + Hp / K5dp
- O2freepl2 = O2freepl1 * 2225.6
- O2freerbc1 = Wrbc * Hct * alphaO2 * pO2
- O2freerbc2 = O2freerbc1 * 2225.6
- O2boundrbc1 = Hct * Hbrbc * SHbO2 * 4
- O2boundrbc2 = O2boundrbc1 * 2225.6
- Term4 = 1 + Hp / K6dp
- Term5 = (Hp0 / Hp)^n1 * (CO20 / CO2)^n2 * 1^n3 * 1^n4
- Term10 = K2p * (1 + K2dp / Hp0)

Parameters
Hct = 0.45; pO20 = 100 mmHg; Rrbc = 0.69; Wrbc = 0.65; P500 = 26.8 mmHg; pO2 = 100 mmHg; pH = 7.24; K6dp = 1.91e-08 M; K5dp = 2.63e-08 M; DPG0 = 0.00465 M; K4dp = 202123 M^-1; Wpl = 0.94
K3dp = 1e-06 M; pH0 = 7.24; K3 = 2.51e-05; K2 = 2.95e-05; K2dp = 1e-06 M; nhill = 2.7; pCO20 = 40 mmHg; n4 = 1; n3 = 1; n2 = 1; n1 = 1; fact = 1.06383e-06 M/mmHg
Temp0 = 37; Hbrbc = 0.00518 M; constMolar = 1 M

This is HbCO2_0_0 (Physiome JSim model).



MODEL NUMBER: 0037 MODEL NAME: HbCO2 SHORT DESCRIPTION: Hemoglobin CO2 saturation curve at varied levels of PO2 and pH. Temperature and 2,3-DPG concentration are assumed constant. Based on Dash 2010 paper. DETAILED DESCRIPTION: Model to approximate CO2 saturation of hemoglobin (SHbCO2) is described here from the equilibrium binding of CO2 with hemoglobin inside RBCs. It is in the form of an invertible Hill-type equation with the apparent Hill coefficient KHbCO2 in the expression. SHbCO2 is dependent on the levels of O2 and CO2 partial pressures (PO2 and PCO2 ) and pH. The dependence on 2,3-DPG concentration and temperature in blood is assumed constant. Because of the mathematical simplicity and invertibility, these new formulas can be conveniently used in the modeling of simultaneous transport and exchange of O2 and CO2 in the alveoli-blood and blood-tissue exchange system.
SHORTCOMINGS/GENERAL COMMENTS: - This model is used in blood-tissue exchange models (convection-diffusion-reaction models as described by: Dash RK and Bassingthwaighte JB. Simultaneous blood-tissue exchange of oxygen, carbon dioxide, bicarbonate and hydrogen ion. Ann Biomed Eng 34(7): 1129-1148. 2006. - Model assumes temperature and 2,3-DPG are constant.
KEY WORDS: hemoglobin, oxygen, carbon dioxide, saturation, Haldane, Bohr, acidity, pH, blood gases, Hill equation, solubility
REFERENCES: Dash RK and Bassingthwaighte JB.(Erratum Reprint of 2004 paper) Blood HbO2 and HbCO2 dissociation curves at varied O2, CO2, pH, 2,3-DPG and temperature levels. Ann Biomed Eng 38: 1683-1701, 2010.
REVISION HISTORY: Author: Ranjan Dash 2002; Revised format, etc.21feb09 by J Bassingthwaighte Revised by : BEJ Date: 14Jun2010 Revision: 1) Update comments Revision: 2) Add a parameter set to match Dash 2004 paper figure 5. Revision: 2) Turn unit balance on. Previous version had no balance checking. Revised by BEJ:26may2015: update short description
When citing JSim please use this reference: Butterworth E, Jardine BE, Raymond GM, Neal ML, Bassingthwaighte JB. JSim, an open-source modeling system for data analysis [v3; ref status: indexed, http://f1000r.es/3n0] F1000Research 2014, 2:288 (doi: 10.12688/f1000research.2-288.v3)